C-peptide-initiated signaling cascades
Physiological effects and therapeutic potential of proinsulin C-peptide. Gina L. C. Yosten, et al. Am J Physiol Endocrinol Metab. 2014 Dec 1;307(11):E955-E968. PMC4254984, Fig. 4

C-peptide-initiated signaling cascades. C-peptide is associated with the regulation of several signaling cascades, including phospholipase C (PLC) and the NF-κB pathway. These intracellular signaling events are likely mediated by a G protein-coupled receptor such as GPR146, which has been shown to be necessary for C-peptide signaling in KATOIII cells. GPR146 interacts with an as yet unknown G protein, which could be either Gαi or Gαo, since several of the cellular actions of C-peptide were shown to be pertussis toxin sensitive. GPR146 may interact physically with additional proteins on the cell membrane, such as an integrin (green box). C-peptide and insulin appear to functionally interact, particularly at the level of Akt. Akt, protein kinase B; Ca++, calcium ion; eNOS, endothelial NO synthase; ERK1/2, extracellular signal-regulated kinase; G?, G protein; GLUT, glucose transporter; IRS-1, insulin receptor substrate 1; JNK, c-Jun NH2-terminal kinase; Na+,K+-ATPase, sodium/potassium ATPase; NO, nitric oxide; NF-κB, nuclear factor κ-light-chain-enhancer of activated B cells; PKC, protein kinase C; PLC, phospholipase C; PI3-K, phosphotidylinositol 3-kinase; p38 MAPK, mitogen-activated protein kinase; RhoA, Ras homolog gene family, member A.

Possible Homo sapiens genes, matched automatically to the figure's text: GPR146, IRS1, RHOA
